Pathway figure: Divergent Selection Drives Genetic Differentiation in an R2R3-MYB Transcription Factor That Contributes to Incipient Speciation in Mimulus aurantiacus
Paper: Divergent Selection Drives Genetic Differentiation in an R2R3-MYB Transcription Factor That Contributes to Incipient Speciation in Mimulus aurantiacus . Matthew A. Streisfeld, et al. PLoS Genet. 2013 Mar;9(3):e1003385. PMC3605050, F2

Caption: A schematic of the anthocyanin biosynthetic pathway and its regulation. Abbreviations: CHS, chalcone synthase; CHI, chalcone isomerase; F3H, flavonol 3-hydroxylase; DFR, dihydroflavonol 4-reductase; ANS, anthocyaninidin synthase. R2R3-MYB (MYB), basic helix-loop-helix (bHLH), and WD-40 repeat (WDR) transcription factors regulate enzymatic expression.
